Possible Homo sapiens genes, matched automatically to the figure's text: MPO, HMOX1, CUL3, CHUK, GPX3, TNF, GPX6, IKBKB, KEAP1, GPX8, GPX2, GPX1, GPX5, GPX7, IKBKG, NFKB1, GPX4, CCL2, SOD2, SOD3, SOD1, CENPV

Caption: Molecular mechanisms for renoprotection of EGCG. EGCG could directly inhibit ROS overproduction induced by stress or stimuli. In addition, EGCG can disrupt the Nrf2-Keap1-Cul-3 complex, leading to nuclear translocation of free Nrf2, which then binds to ARE within the promoter region of the cytoprotective genes and those encoding antioxidant enzymes. Moreover, ROS-mediated inflammation induced by stress/stimuli could be inhibited by EGCG through inhibition of the NF-κB signaling pathway, particularly the phosphorylation-induced IκB degradation step which can prevent NF-κB from DNA binding. 8-OHdG, 8-hydroxy-2'-deoxyguanosine; ARE, antioxidant responsive element; Cul-3, cullin-3; E2, E2 ubiquitin-conjugating enzyme; EGCG, epigallocatechin-3-gallate; GPx, glutathione peroxidase; H2O2, hydrogen peroxide; IκB, inhibitor κB; IKK, IκB kinase; Keap1, Kelch-like ECH-associated protein 1; MCP-1, monocyte chemoattractant protein 1; MDA, malondialdehyde; MPO, myeloperoxidase; NF-κB, nuclear transcription factor κB; Nrf2, nuclear factor erythroid 2-related factor 2; ROS, reactive oxygen species; SOD, superoxide dismutase; TGF-β1, transforming growth factor β1; Ub, ubiquitin.
Paper: Protective Effects of Epigallocatechin-3-Gallate from Green Tea in Various Kidney Diseases. Rattiyaporn Kanlaya, et al. Adv Nutr. 2019 Jan;10(1):112-121. PMC6370267, FIGURE 2
Pathway figure: Molecular mechanisms for renoprotection of EGCG
